Label-free quantitative proteomics distinguishes general- and site-specific host responses to Pseudomonas aeruginosa infection at the ocular surface
Label-free quantitative proteomics distinguishes general- and site-specific host responses to Pseudomonas aeruginosa infection at the ocular surface. J. Yeung, et al. Proteomics. ;20(2):e1900290-e1900290. PMC7079286, F4

A) KEGG mapping of immune response-associated proteins by Uniprot ID for Mus musculus of complement and coagulation cascades. B) KEGG mapping of immune response-associated proteins by Uniprot ID for Mus musculus of leukocyte transendothelial migration. C) KEGG mapping of immune response-associated proteins by Uniprot ID for Mus musculus of phagosome. Figures generated with KEGG mapper. Proteins with increased abundance (red) and decreased abundance (blue) during P. aeruginosa infection of murine cornea relative to control (mock infected). D) Mapping of murine immune response-associated proteins identified in the corneal proteome to human proteins and biological process pathway. Represented categories with proteins demonstrating an increase in abundance during P. aeruginosa infection of murine cornea relative to control (mock infected) (dark grey). Figure generated with Reactome.org.

Automatic matches of the figure's words to Homo sapiens gene names (unchecked): CLOCK, SMN1, AMPD1
